CDP-abequose:alpha-D-Man-(1->4)-alpha-L-Rha-(1->3)-alpha-D-Gal-PP-Und alpha-1,3-abequosyltransferase
Rhea reaction RHEA:34183

Enzyme classification: EC 2.4.1.60, CDP-abequose:alpha-D-Man-(1->4)-alpha-L-Rha-(1->3)-alpha-D-Gal-PP-Und alpha-1,3-abequosyltransferase
Equation: CDP-alpha-D-abequose + alpha-D-Man-(1->4)-alpha-L-Rha-(1->3)-alpha-D-Gal-di-trans,octa-cis-undecaprenyl diphosphate = alpha-D-Abe-(1->3)-alpha-D-Man-(1->4)-alpha-L-Rha-(1->3)-alpha-D-Gal-di-trans,octa-cis-undecaprenyl diphosphate + CDP + H(+)
Left side:
- CDP-alpha-D-abequose [CDP-α-D-abequose(2−)]: CHEBI:70784; formula C15H23N3O14P2, charge -2; SMILES C[C@H]1O[C@H](OP(=O)([O-])OP(=O)([O-])OC[C@H]2O[C@@H](n3ccc(N)nc3=O)[C@H](O)[C@@H]2O)[C@H](O)C[C@H]1O
- alpha-D-Man-(1->4)-alpha-L-Rha-(1->3)-alpha-D-Gal-di-trans,octa-cis-undecaprenyl diphosphate [α-D-mannopyranosyl-(1→4)-α-L-rhamnopyranosyl-(1→3)-α-D-galactopyranosyl-diphospho-ditrans,octacis-undecaprenol(2−)]: CHEBI:157670; formula C73H120O21P2, charge -2; SMILES CC(C)=CCC/C(C)=C/CC/C(C)=C/CC/C(C)=C\CC/C(C)=C\CC/C(C)=C\CC/C(C)=C\CC/C(C)=C\CC/C(C)=C\CC/C(C)=C\CC/C(C)=C\COP(=O)([O-])OP(=O)([O-])O[C@H]1O[C@H](CO)[C@H](O)[C@H](O[C@@H]2O[C@@H](C)[C@H](O[C@H]3O[C@H](CO)[C@@H](O)[C@H](O)[C@@H]3O)[C@@H](O)[C@H]2O)[C@H]1O
Right side:
- alpha-D-Abe-(1->3)-alpha-D-Man-(1->4)-alpha-L-Rha-(1->3)-alpha-D-Gal-di-trans,octa-cis-undecaprenyl diphosphate [α-D-abequose-(1→3)-α-D-mannopyranosyl-(1→4)-α-L-rhamnopyranosyl-(1→3)-α-D-galactopyranosyl-diphospho-ditrans,octacis-undecaprenol(2−)]: CHEBI:157673; formula C79H130O24P2, charge -2; SMILES CC(C)=CCC/C(C)=C/CC/C(C)=C/CC/C(C)=C\CC/C(C)=C\CC/C(C)=C\CC/C(C)=C\CC/C(C)=C\CC/C(C)=C\CC/C(C)=C\CC/C(C)=C\COP(=O)([O-])OP(=O)([O-])O[C@H]1O[C@H](CO)[C@H](O)[C@H](O[C@@H]2O[C@@H](C)[C@H](O[C@H]3O[C@H](CO)[C@@H](O)[C@H](O[C@H]4O[C@H](C)[C@H](O)C[C@H]4O)[C@@H]3O)[C@@H](O)[C@H]2O)[C@H]1O
- CDP [CDP(3−)]: CHEBI:58069; formula C9H12N3O11P2, charge -3; SMILES Nc1ccn([C@@H]2O[C@H](COP(=O)([O-])OP(=O)([O-])[O-])[C@@H](O)[C@H]2O)c(=O)n1
- H(+) [hydron]: CHEBI:15378; formula H, charge 1; SMILES [H+]
Reaction SMILES (left to right): C[C@H]1O[C@H](OP(=O)([O-])OP(=O)([O-])OC[C@H]2O[C@@H](N3C=CC(N)=NC3=O)[C@H](O)[C@@H]2O)[C@H](O)C[C@H]1O.CC(C)=CCC/C(C)=C/CC/C(C)=C/CC/C(C)=C\CC/C(C)=C\CC/C(C)=C\CC/C(C)=C\CC/C(C)=C\CC/C(C)=C\CC/C(C)=C\CC/C(C)=C\COP(=O)([O-])OP(=O)([O-])O[C@H]1O[C@H](CO)[C@H](O)[C@H](O[C@@H]2O[C@@H](C)[C@H](O[C@H]3O[C@H](CO)[C@@H](O)[C@H](O)[C@@H]3O)[C@@H](O)[C@H]2O)[C@H]1O>>CC(C)=CCC/C(C)=C/CC/C(C)=C/CC/C(C)=C\CC/C(C)=C\CC/C(C)=C\CC/C(C)=C\CC/C(C)=C\CC/C(C)=C\CC/C(C)=C\CC/C(C)=C\COP(=O)([O-])OP(=O)([O-])O[C@H]1O[C@H](CO)[C@H](O)[C@H](O[C@@H]2O[C@@H](C)[C@H](O[C@H]3O[C@H](CO)[C@@H](O)[C@H](O[C@H]4O[C@H](C)[C@H](O)C[C@H]4O)[C@@H]3O)[C@@H](O)[C@H]2O)[C@H]1O.NC1=NC(=O)N([C@@H]2O[C@H](COP(=O)([O-])OP(=O)([O-])[O-])[C@@H](O)[C@H]2O)C=C1.[H+]
Status: approved, chemically balanced.
Gene Ontology function: GO:0047600 abequosyltransferase activity
Cross-references: MetaCyc ABEQUOSYLTRANSFERASE-RXN; KEGG R04581

Enzymes curated in Swiss-Prot (1 proteins, 1 organisms):
- Salmonella typhimurium (strain LT2 / SGSC1412 / ATCC 700720): rfbV, Abequosyltransferase RfbV (P26401; experimental; PMID:4297268)

Literature: PMID:7541787, PMID:4297268
